CUE1 (SGD:S000004877)
Organism: Saccharomyces cerevisiae S288C
Type: Gene Ontology causal activity model

Annotated activities:
- CUE1 acts in ERAD pathway [mutant phenotype: PMID 9388185]
- CUE1 acts in establishment of protein localization to endoplasmic reticulum membrane [mutant phenotype: PMID 9388185]
- CUE1 has ubiquitin binding [direct assay: PMID 23665229]
- CUE1 has ubiquitin-protein transferase activator activity [direct assay: PMID 18321851]
Other statements:
- CUE1 (located in endoplasmic reticulum membrane) [direct assay: PMID 9388185]
- CUE1 (located in endoplasmic reticulum) [high throughput direct assay: PMID 26928762]
- CUE1 (located in mitochondrion) [high throughput direct assay: PMID 16823961]
- CUE1 (part of Doa10p ubiquitin ligase complex) [direct assay: PMID 16873066]
- CUE1 (part of Hrd1p ubiquitin ligase ERAD-L complex) [direct assay: PMID 16873066]